Organism: Homo sapiens

Regulation collected from pathway and interaction resources:
Signalling regulators without a cited paper, each acts on [this complex]: IL13, IL4 [CellPhoneDB]

Intercellular roles and location: extracellular, receptor, transmembrane

Target: IL13+IL13RA1+IL4R
Identifier: complex of P24394_P35225_P78552